MetaCyc pathway: zealexin biosynthesis

12 reactions in ModelSEED biochemistry, ordered through shared intermediates.

1. rxn16465 | (2E,6E)-farnesyl-diphosphate diphosphate-lyase [(S)-beta-bisabolene-forming] | Farnesyldiphosphate => PPi + beta-Bisabolene | EC 4.2.3.55
2. rxn16467 | (S)-beta-macrocarpene lyase (decyclizing) | beta-Bisabolene => (S)-beta-Macrocarpene | EC 5.5.1.17
3. rxn23084 | RXN-12656.c | NADPH + O2 + H+ + (S)-beta-Macrocarpene => H2O + NADP + [4-(5,5-dimethylcyclohex-1-en-1-yl)-cyclohex-1-en-1-yl] methanol | EC 1.14.13.-
4. rxn23085 | RXN-12657.c | NADPH + O2 + H+ + [4-(5,5-dimethylcyclohex-1-en-1-yl)-cyclohex-1-en-1-yl] methanol => 2 H2O + NADP + 4-(5,5-dimethylcyclohex-1-en-1-yl)cyclohex-1-ene-1-carbaldehyde | EC 1.14.13.-
5. rxn23038 | RXN-12605.c | NADPH + O2 + 4-(5,5-dimethylcyclohex-1-en-1-yl)cyclohex-1-ene-1-carbaldehyde => H2O + NADP + 4-(5,5-dimethylcyclohex-1-en-1-yl)-cyclohex-1-ene-1-carboxylic acid | EC 1.14.13.-
6. rxn23039 | RXN-12606.c | 4-(5,5-dimethylcyclohex-1-en-1-yl)-cyclohex-1-ene-1-carboxylic acid => (4S)-4-(5,5-dimethylcyclohex-1-en-1-yl)-4-hydroxycyclohex-1-ene-1-carboxylic acid
7. rxn23040 | RXN-12607.c | 4-(5,5-dimethylcyclohex-1-en-1-yl)-cyclohex-1-ene-1-carboxylic acid => -4-(6-hydroxy-5,5-dimethylcyclohex-1-en-1-yl)cyclohex-1-ene-1-carboxylic acid
8. rxn45363 | unnamed reaction | -4-(6-hydroxy-5,5-dimethylcyclohex-1-en-1-yl)cyclohex-1-ene-1-carboxylic acid => 4 H+ + zealexin C3
9. rxn23041 | RXN-12608.c | Acceptor + 4-(5,5-dimethylcyclohex-1-en-1-yl)-cyclohex-1-ene-1-carboxylic acid <=> 4-(5,5-dimethylcyclohex-1-en-1-yl)cyclohexa-1,3-diene-1-carboxylic acid + Donor-H2
10. rxn43563 | unnamed reaction | O2 + Reduced flavin + 4-(5,5-dimethylcyclohex-1-en-1-yl)cyclohex-1-ene-1-carbaldehyde <=> H2O + 2 H+ + Flavin + 4-(5,5-dimethylcyclohex-1-en-1-yl)-cyclohex-1-ene-1-carboxylic acid
11. rxn45350 | unnamed reaction | O2 + Reduced flavin + [4-(5,5-dimethylcyclohex-1-en-1-yl)-cyclohex-1-en-1-yl] methanol <=> 2 H2O + H+ + Flavin + 4-(5,5-dimethylcyclohex-1-en-1-yl)cyclohex-1-ene-1-carbaldehyde
12. rxn47020 | unnamed reaction | O2 + (S)-beta-Macrocarpene + Reduced flavin <=> H2O + H+ + Flavin + [4-(5,5-dimethylcyclohex-1-en-1-yl)-cyclohex-1-en-1-yl] methanol

Classes: Terpenoid Phytoalexin Biosynthesis; Sesquiterpenoid Biosynthesis; Phytoalexin Biosynthesis; Terpenoid Biosynthesis; Secondary Metabolite Biosynthesis